Reaction: H2O + Mannose 6-phosphate <-> Phosphate + D-Mannose (SABIO-RK)
MetaNetX Reaction: MNXR145652
MetaCyc Reaction: RXN-17724

Homo sapiens: N-acylneuraminate-9-phosphatase (EC 3.1.3.29), NANP (Q8TBE9). Source: Identification of the sequence encoding N-acetylneuraminate-9-phosphate phosphatase (PMID 16237198).
  Mannose 6-phosphate + H2O => D-Mannose + Phosphate
  values for wildtype polyHis tagged, pH 7.4, 37.0 °C: kcat/Km(Mannose 6-phosphate) 7 M^-1 s^-1
Lactococcus lactis subsp. lactis: sugar-phosphatase (EC 3.1.3.23). Source: Purification and characterization of a small membrane-associated sugar phosphate phosphatase that is allosterically activated by HPr(Ser(P)) of the phosphotransferase system in Lactococcus lactis (PMID 7622485).
  H2O + Mannose 6-phosphate => Phosphate + D-Mannose
  Mannose 6-phosphate + H2O => D-Mannose + Phosphate; activated by HPr S46A
  Mannose 6-phosphate + H2O => D-Mannose + Phosphate; activated by HPr S46D